Chlorophyll biosynthesis (light-independent) in Larix decidua (European larch)

Class: Porphyrin-containing compound metabolism

Member: Light-independent protochlorophyllide reductase iron-sulfur ATP-binding protein, gene chlL, UniProt Q695L6, EC 1.3.7.7
  chlorophyllide a + oxidized 2[4Fe-4S]-[ferredoxin] + 2 ADP + 2 phosphate = protochlorophyllide a + reduced 2[4Fe-4S]-[ferredoxin] + 2 ATP + 2 H2O [RHEA:28202]
  Cofactors: [4Fe-4S] cluster
  Location: Plastid, chloroplast
  Evidence for the pathway: by sequence model
